MNXR120333: aminoglycoside 2''-phosphotransferase

Reaction: GDP + kanamycin B 2''-phosphate + H(+) = GTP + kanamycin B
Mass and charge balanced.
Compounds:
- GDP (MNXM1103285; chebi:58189), C10H12N5O11P2, charge -3, SMILES NC1=NC2=C(N=CN2[C@@H]2O[C@H](COP(=O)([O-])OP(=O)([O-])[O-])[C@@H](O)[C@H]2O)C(=O)N1
- kanamycin B 2''-phosphate (MNXM149093; metacycM:CPD-18047), C18H41N5O13P, charge 3, SMILES [NH3+]C[C@H]1O[C@H](O[C@H]2[C@H](O)[C@@H](O[C@H]3O[C@H](CO)[C@@H](O)[C@H]([NH3+])[C@H]3OP(=O)([O-])[O-])[C@H]([NH3+])C[C@@H]2[NH3+])[C@H]([NH3+])[C@@H](O)[C@@H]1O
- H(+) (MNXM1; mnx:PROTON), H, charge 1, SMILES [H+]
- GTP (MNXM1103553; chebi:37565), C10H12N5O14P3, charge -4, SMILES NC1=NC2=C(N=CN2[C@@H]2O[C@H](COP(=O)([O-])OP(=O)([O-])OP(=O)([O-])[O-])[C@@H](O)[C@H]2O)C(=O)N1
- kanamycin B (MNXM4629; chebi:58549), C18H42N5O10, charge 5, SMILES [NH3+]C[C@H]1O[C@H](O[C@H]2[C@H](O)[C@@H](O[C@H]3O[C@H](CO)[C@@H](O)[C@H]([NH3+])[C@H]3O)[C@H]([NH3+])C[C@@H]2[NH3+])[C@H]([NH3+])[C@@H](O)[C@@H]1O
EC numbers: 2.7.1.190 (aminoglycoside 2''-phosphotransferase)

The same reaction in each source database:
- MetaCyc RXN-16731: GTP + kanamycin B => kanamycin B 2''-phosphate + GDP + H+
- ModelSEED rxn46913: GTP + Bekanamycin = GDP + H+ + kanamycin B 2''-phosphate
